COLEC12: pathway-derived functional interactions
Reactome functional interaction network. Organism: Homo sapiens.

COLEC12 is acted on by [expression control] BCL3.
COLEC12 is functionally linked, without direction, to [same complex, shared input] APOB, PILRA.